Automatic matches of the figure's words to Homo sapiens gene names (unchecked): TRAF2, TRAF3, MAVS, RELB, ICAM1, DAXX, CCL19

Caption: Influence of non-oncogenic viruses on the components of non-canonical NF-κB signaling. A schematic representation of the non-canonical NF-κB signaling pathway and its modulation by non-oncogenic viruses. Activation of the major components of the non-canonical NF-κB pathway by viruses is indicated by pointing green arrows, whereas inhibition—by red blunt arrows. The effects of viral pathogens on the non-canonical NF-κB signaling are described in the text
Paper: Manipulation of Non-canonical NF-κB Signaling by Non-oncogenic Viruses. Justyna Struzik, et al. Arch Immunol Ther Exp (Warsz). 2019;67(1):41-48. PMC6433803, Fig. 2
Pathway figure: Influence of non-oncogenic viruses on the components of non-canonical NFKB signaling
